Regulon: CYC8 regulon
Species: Candida glabrata CBS138
Database: YEASTRACT+
Systematic name: CAGL0D01364g
Targets: 10 genes: 0 with DNA binding evidence, 10 with expression evidence, 0 with both
Sign: positive means that the factor raises the gene's expression

RT-PCR - wt vs TF mutant (indirect evidence; PMID 35341317). Strain BG99 (DG5). Condition: YEPD, 30.C, 6h until logarithmic phase. Genes negatively regulated (10):
CAGL0C05467g, CAGL0F08217g, FBP1, CAGL0I00286g, CAGL0K07337g, CAGL0L07766g, EFG1, HBN1, YPS2, YPS4

RNA-seq - wt vs TF mutant (indirect evidence; PMID 35341317). Strain BG99 (DG5). Condition: YEPD, 30.C, 6h until logarithmic phase. Genes negatively regulated (10):
CAGL0C05467g, CAGL0F08217g, FBP1, CAGL0I00286g, CAGL0K07337g, CAGL0L07766g, EFG1, HBN1, YPS2, YPS4
